CCR2 (Homo sapiens): relations recorded in PhosphoSitePlus

CCR2 has its phosphorylation controlled by JAK2 [PMID 9670957].